# Microsome
Organism: Homo sapiens
Source: UniProt location, location

Members (24):
ACSBG1, AHCYL1, AHCYL2, CAVIN1, DNAJA1, GLUL, HNRNPR, HSD11B2, HSPA13, KLK6, NCEH1, OAS1, PIK3C2B, SLC26A6, SLC27A2, SLC27A5, SRPK1, SULT2B1, SYNCRIP, TCL1A, TMT1A, TMT1B, TXNRD3, UGT1A6